Relations of Homo sapiens PTCRA in Comparative Toxicogenomics Database, through Pathway Commons

PTCRA is affected by Aflatoxin B2 alpha [PMID 30157460]; N,N,N',N'-tetrakis(2-pyridylmethyl)ethylenediamine [PMID 19013360]; benzo[a]pyrene [PMID 27901495]; malathion [PMID 37047231]; zinc sulfate [PMID 19013360].